Organism: Homo sapiens
Category: Metabolite Pathway / Drug Action

Proteins
Voltage-dependent R-type calcium channel subunit alpha-1E (CACNA1E, Q15878); Glutamate receptor 1 (GRIA1, P42261); Glutamate receptor 2 (GRIA2, P42262); Glutamate [NMDA] receptor subunit epsilon-1 (GRIN2A, Q12879); Glutamate [NMDA] receptor subunit zeta-1 (GRIN1, Q05586); Glutamate [NMDA] receptor subunit epsilon-3 (GRIN2C, Q14957); Glutamate [NMDA] receptor subunit epsilon-2 (GRIN2B, Q13224); Glutamate [NMDA] receptor subunit epsilon-4 (GRIN2D, O15399); Glutamate [NMDA] receptor subunit 3A (GRIN3A, Q8TCU5); Glutamate [NMDA] receptor subunit 3B (GRIN3B, O60391); Sodium channel subunit beta-1 (SCN1B, Q07699); Potassium voltage-gated channel subfamily D member 2 (KCND2, Q9NZV8); Kv channel-interacting protein 2 (KCNIP2, Q9NS61); Voltage-dependent T-type calcium channel subunit alpha-1H (CACNA1H, O95180); Voltage-dependent T-type calcium channel subunit alpha-1G (CACNA1G, O43497)

Genes in the diagram
SCN10A

Compounds and other labels in the diagram
Calcium; Inhibition; Potassium; Sodium

Description
Rufinamide is an antiepileptic drug used as adjunctive therapy to treat seizures associated with Lennox-Gastaut Syndrome (LGS). Rufinamide is a triazole derivative and an anticonvulsant medication to treat seizure disorders like Lennox-Gastuat syndrome, a form of childhood epilepsy. Clinical trials suggest its efficacy in the treatment of partial seizures. Rufinamide is a triazole derivative antiepileptic that prolongs the inactive state of voltage gated sodium channels thus stabilizing membranes, ultimately blocking the spread of partial seizure activity. A recent study indicates subtle effects on the voltage-dependence of gating and the time course of inactivation in some sodium channel isoforms that could reduce neuronal excitability. Some side effects of using rufinamide may include vomiting, headache, fatigue, and dizziness. Rufinamide is administered as an oral tablet or suspension.

References
PMID 29126136, PMID 16621450, PMID 15208697, PMID 17696794, PMID 9843794, PMID 10470851, PMID 10551270, PMID 11287421, PMID 10676964, PMID 11263977, PMID 1652753, PMID 1320959, PMID 1311100, PMID 8003671, PMID 15815621

Pathway: Rufinamide Action Pathway (SMP0126280, PW127869)